Organism: Clostridium beijerincki NCIMB 8052
Source: RegPrecise 3
Regulator type: Transcription factor
Size: 1 genes in 1 operons
Method: comparative genomics reconstruction; positions are relative to the first gene's start codon

Regulated operons:
- pdxO. Site: CTGTAT-(18)-TTGGCA-(10)-GTACAC at -149 (score 10). Genes: pdxO (Cbei_2206): Pyridoxamine 5'-phosphate oxidase-related, FMN-binding.

Regulon: PdxQ regulon
Biological process: Pyridoxine/pyridoxal homeostasis
Effector: Pyridoxal-5-phosphate
Regulator family: GntR/MocR
Regulator locus tag: Cbei_2205
Regulog: PdxQ - Clostridia-1
